N-(4-methoxybenzyl)-N'-(5-nitro-1,3-thiazol-2-yl)urea
Mus musculus, Comparative Toxicogenomics Database, MeSH C479831

Effects on cell and tissue processes:
- N-(4-methoxybenzyl)-N'-(5-nitro-1,3-thiazol-2-yl)urea inhibits the reaction [Excitatory Amino Acid Agonists results in increased positive regulation of neuron death], in Hippocampus (PMID 31586550)
- N-(4-methoxybenzyl)-N'-(5-nitro-1,3-thiazol-2-yl)urea inhibits the reaction [Plant Extracts inhibits the reaction [Excitatory Amino Acid Agonists results in increased positive regulation of neuron death]], in Hippocampus (PMID 31586550)
- [Plant Extracts co-treated with Excitatory Amino Acid Agonists co-treated with N-(4-methoxybenzyl)-N'-(5-nitro-1,3-thiazol-2-yl)urea] results in increased positive regulation of neuron death, in Hippocampus (PMID 31586550)
- [syringic acid co-treated with Excitatory Amino Acid Agonists co-treated with N-(4-methoxybenzyl)-N'-(5-nitro-1,3-thiazol-2-yl)urea] results in increased positive regulation of neuron death, in Hippocampus (PMID 31586550)
